nitryl chloride
Bos taurus, Comparative Toxicogenomics Database, MeSH C445660

Effects on cell and tissue processes:
- Hemin inhibits the reaction [nitryl chloride results in increased cellular response to DNA damage stimulus], in Thymus Gland (PMID 12521607)
- nitryl chloride results in increased cellular response to DNA damage stimulus, in Thymus Gland (PMID 12521607)
